Arsenic Trioxide (part 5 of 26)
Homo sapiens, Comparative Toxicogenomics Database, MeSH D000077237

- [Arsenic Trioxide co-treated with IL24 protein] results in decreased expression of CASP3 (PMID 12883035)
- [Arsenic Trioxide co-treated with Indomethacin] results in increased activity of CASP3 protein (PMID 24312908)
- [Arsenic Trioxide co-treated with lonidamine] results in increased cleavage of and results in increased activity of CASP3 protein (PMID 21889928)
- [Arsenic Trioxide co-treated with MIR15A protein co-treated with MIR16-1 protein] results in increased activity of CASP3 protein (PMID 21056550)
- [Arsenic Trioxide co-treated with phytosphingosine] results in increased activity of CASP3 protein (PMID 17237268)
- [Arsenic Trioxide co-treated with Plant Extracts] results in increased cleavage of CASP3 protein (PMID 26160715)
- [Arsenic Trioxide co-treated with TNFSF10 protein] results in increased cleavage of and results in increased activity of CASP3 protein (PMID 24345465)
- Arsenic Trioxide inhibits the reaction [Tunicamycin results in increased cleavage of CASP3 protein] (PMID 36509116)
- Arsenic Trioxide promotes the reaction [2-Methoxyestradiol results in increased expression of CASP3 protein modified form] (PMID 23967052)
- Arsenic Trioxide promotes the reaction [Aprepitant results in increased activity of CASP3 protein] (PMID 30145367)
- Arsenic Trioxide promotes the reaction [Cisplatin results in increased cleavage of CASP3 protein] (PMID 29944906)
- Arsenic Trioxide promotes the reaction [Curcumin results in increased expression of CASP3 protein modified form] (PMID 27430728)
- Arsenic Trioxide promotes the reaction [Dasatinib results in increased cleavage of CASP3 protein] (PMID 29266867)
- Arsenic Trioxide promotes the reaction [Deferoxamine results in increased expression of CASP3 mRNA] (PMID 38784214)
- Arsenic Trioxide promotes the reaction [Genistein results in increased activity of CASP3 protein] (PMID 20219070)
- Arsenic Trioxide promotes the reaction [Imatinib Mesylate results in increased activity of CASP3 protein] (PMID 12135670)
- Arsenic Trioxide promotes the reaction [Matrines results in increased cleavage of CASP3 protein] (PMID 23700110)
- Arsenic Trioxide promotes the reaction [Poly I-C results in increased activity of CASP3 protein] (PMID 21418039)
- Arsenic Trioxide promotes the reaction [puerarin results in increased expression of CASP3 protein] (PMID 20416161)
- Arsenic Trioxide promotes the reaction [Resveratrol results in increased expression of CASP3 protein] (PMID 26772155)
- Arsenic Trioxide promotes the reaction [Silybin results in increased activity of CASP3 protein] (PMID 21969006)
- Arsenic Trioxide promotes the reaction [Sorafenib results in decreased expression of CASP3 protein] (PMID 25416439)
- Arsenic Trioxide promotes the reaction [Sorafenib results in increased activity of CASP3 protein] (PMID 25416439)
- Arsenic Trioxide promotes the reaction [tetraarsenic tetrasulfide results in decreased expression of CASP3 mRNA] (PMID 26110921)
- Arsenic Trioxide promotes the reaction [tetraarsenic tetrasulfide results in increased cleavage of CASP3 protein] (PMID 26110921)
- Arsenic Trioxide promotes the reaction [VS-5584 results in increased cleavage of CASP3 protein] (PMID 29574283)
- Arsenic Trioxide results in decreased expression of and affects the cleavage of CASP3 protein (PMID 25174355)
- [Arsenic Trioxide results in decreased expression of MIR376A1 mRNA] which results in increased expression of CASP3 protein (PMID 23373993)
- Arsenic Trioxide results in increased cleavage of and results in increased activity of CASP3 protein (PMID 10477740, 11146441, 11739184)
- Arsenic Trioxide results in increased expression of and results in increased activity of CASP3 protein (PMID 15774171, 9801394)
- Arsenic Trioxide results in increased expression of and results in increased cleavage of CASP3 protein (PMID 24944602, 30472098, 32017938)
- [Arsenic Trioxide results in increased susceptibility to Ascorbic Acid] which results in increased cleavage of CASP3 protein (PMID 38160894)
- Ascorbic Acid promotes the reaction [Arsenic Trioxide results in increased activity of CASP3 protein] (PMID 12750841)
- Ascorbic Acid promotes the reaction [Arsenic Trioxide results in increased cleavage of and results in increased activity of CASP3 protein] (PMID 16867262)
- benzoylcarbonyl-aspartyl-glutamyl-valyl-aspartyl-fluoromethyl ketone inhibits the reaction [Arsenic Trioxide results in increased activity of CASP3 protein] (PMID 18566239)
- benzyloxycarbonyl-valyl-alanyl-aspartic acid analog inhibits the reaction [Arsenic Trioxide results in increased cleavage of CASP3 protein] (PMID 15131059)
- benzyloxycarbonyl-valyl-alanyl-aspartic acid analog inhibits the reaction [[monomethylarsonous acid co-treated with dimethylarsinous acid co-treated with Arsenic Trioxide] results in increased cleavage of CASP3 protein] (PMID 29774349)
- [Bortezomib co-treated with Arsenic Trioxide] affects the expression of CASP3 protein (PMID 18718063)
- [Bortezomib co-treated with Arsenic Trioxide] results in increased activity of CASP3 protein (PMID 21518486)
- [Bortezomib co-treated with Arsenic Trioxide] results in increased expression of CASP3 protein (PMID 24377552)
- buthionine analog promotes the reaction [Arsenic Trioxide results in increased activity of CASP3 protein] (PMID 12750841)
- Buthionine Sulfoximine promotes the reaction [Arsenic Trioxide results in increased activity of CASP3 protein] (PMID 10673743, 25003661)
- CASP3 protein promotes the reaction [Arsenic Trioxide results in increased activity of IFNG protein] (PMID 14668793)
- Chloroquine promotes the reaction [Arsenic Trioxide results in increased cleavage of CASP3 protein] (PMID 30338810)
- Cisplatin promotes the reaction [Arsenic Trioxide results in increased cleavage of CASP3 protein] (PMID 29944906)
- [CSF2 protein co-treated with Arsenic Trioxide] affects the activity of CASP3 protein (PMID 16174796)
- [CSF2 protein co-treated with Arsenic Trioxide] results in decreased expression of and results in increased cleavage of CASP3 protein (PMID 16174796)
- [Curcumin co-treated with Arsenic Trioxide] results in decreased expression of and results in increased cleavage of CASP3 protein (PMID 34675983)
- [Curcumin co-treated with Arsenic Trioxide] results in increased cleavage of CASP3 protein (PMID 20605902)
- Curcumin promotes the reaction [Arsenic Trioxide results in increased expression of CASP3 protein modified form] (PMID 27430728)
- Cycloheximide inhibits the reaction [Arsenic Trioxide results in increased cleavage of CASP3 protein] (PMID 34303041)
- Dactinomycin inhibits the reaction [Arsenic Trioxide results in increased cleavage of CASP3 protein] (PMID 34303041)
- DAPK2 protein affects the reaction [Arsenic Trioxide results in increased cleavage of CASP3 protein] (PMID 28978663)
- [Dasatinib co-treated with Arsenic Trioxide] results in increased cleavage of CASP3 protein (PMID 29266867)
- Dasatinib promotes the reaction [Arsenic Trioxide results in increased cleavage of CASP3 protein] (PMID 29266867)
- Dehydroascorbic Acid promotes the reaction [Arsenic Trioxide results in increased activity of CASP3 protein] (PMID 16951922)
- Deoxyglucose promotes the reaction [Arsenic Trioxide results in increased cleavage of and results in increased activity of CASP3 protein] (PMID 23041229)
- diphenyleneiodonium inhibits the reaction [Arsenic Trioxide results in increased activity of CASP3 protein] (PMID 12754411)
- Dithiothreitol inhibits the reaction [Arsenic Trioxide results in increased activity of CASP3 protein] (PMID 10673743)
- [Docosahexaenoic Acids co-treated with Arsenic Trioxide] results in increased cleavage of CASP3 protein (PMID 12609832)
- FAS protein affects the reaction [Arsenic Trioxide results in increased cleavage of CASP3 protein] (PMID 34953944)
- [Genistein co-treated with Arsenic Trioxide] results in decreased expression of CASP3 protein (PMID 21078540)
- Genistein promotes the reaction [Arsenic Trioxide results in increased activity of CASP3 protein] (PMID 18546268, 20219070)
- GRB10 protein promotes the reaction [[Arsenic Trioxide co-treated with apatinib] results in increased cleavage of CASP3 protein] (PMID 39223679)
- GSTP1 mutant form promotes the reaction [[Arsenic Trioxide co-treated with Ethacrynic Acid] results in increased cleavage of CASP3 protein] (PMID 23082001)
- HMOX1 protein inhibits the reaction [Arsenic Trioxide results in increased activity of CASP3 protein] (PMID 25003661)
- Hydrogen Peroxide inhibits the reaction [Arsenic Trioxide results in increased activity of CASP3 protein] (PMID 15142122)
- ID1 protein inhibits the reaction [Arsenic Trioxide results in increased expression of CASP3 protein] (PMID 31079498)
- Imatinib Mesylate promotes the reaction [Arsenic Trioxide results in increased activity of CASP3 protein] (PMID 12135670)
- KNK 437 promotes the reaction [Arsenic Trioxide results in increased cleavage of CASP3 protein] (PMID 20724260)
- MAPK8 mutant form inhibits the reaction [Arsenic Trioxide results in increased activity of CASP3 protein] (PMID 20799280)
- MAPK8 protein affects the reaction [Arsenic Trioxide results in increased activity of CASP3 protein] (PMID 20534739)
- MAPK9 mutant form inhibits the reaction [Arsenic Trioxide results in increased activity of CASP3 protein] (PMID 20799280)
- MARVELD1 protein inhibits the reaction [Arsenic Trioxide results in increased cleavage of CASP3 protein] (PMID 31205918)
- [MARVELD1 protein results in decreased susceptibility to Arsenic Trioxide] which results in decreased cleavage of CASP3 protein (PMID 31205918)
- Matrines promotes the reaction [Arsenic Trioxide results in increased cleavage of CASP3 protein] (PMID 23700110)
- [MCL1 mutant form results in increased susceptibility to [Ethacrynic Acid co-treated with Arsenic Trioxide]] which results in increased cleavage of CASP3 protein (PMID 23082001)
- MIR203A protein promotes the reaction [Arsenic Trioxide results in increased activity of CASP3 protein] (PMID 23737871)
- [monomethylarsonous acid co-treated with dimethylarsinous acid co-treated with Arsenic Trioxide] results in increased activity of and results in increased cleavage of CASP3 protein (PMID 29774349)
- MSI1 protein inhibits the reaction [Arsenic Trioxide results in increased activity of CASP3 protein] (PMID 29486283)
- MT2A protein inhibits the reaction [Arsenic Trioxide results in increased expression of CASP3 protein modified form] (PMID 23664956)
- NVP-BKM120 promotes the reaction [Arsenic Trioxide results in increased activity of CASP3 protein] (PMID 30316766)
- PMAIP1 protein promotes the reaction [Arsenic Trioxide results in increased activity of CASP3 protein] (PMID 21518486)
- PMAIP1 protein promotes the reaction [[Bortezomib co-treated with Arsenic Trioxide] results in increased activity of CASP3 protein] (PMID 21518486)
- Poly I-C promotes the reaction [Arsenic Trioxide results in increased activity of CASP3 protein] (PMID 21418039)
- pyrazolanthrone inhibits the reaction [[Arsenic Trioxide co-treated with Ethacrynic Acid] results in increased cleavage of CASP3 protein] (PMID 23082001)
- pyrazolanthrone inhibits the reaction [[Sulindac co-treated with Arsenic Trioxide] results in increased activity of CASP3 protein] (PMID 18281123)
- RARA gene mutant form inhibits the reaction [Tretinoin promotes the reaction [Arsenic Trioxide results in increased activity of CASP3 protein]] (PMID 25003661)
- Resveratrol promotes the reaction [Arsenic Trioxide results in increased expression of CASP3 protein] (PMID 26772155)
- [sanguinarine co-treated with Arsenic Trioxide co-treated with TNFSF10 protein] results in increased cleavage of and results in increased activity of CASP3 protein (PMID 24345465)
- [sanguinarine co-treated with Arsenic Trioxide] results in increased activity of CASP3 protein (PMID 24345465)
- SB 203580 inhibits the reaction [[Arsenic Trioxide co-treated with phytosphingosine] results in increased activity of CASP3 protein] (PMID 17237268)
- SB 203580 inhibits the reaction [Arsenic Trioxide results in increased cleavage of CASP3 protein] (PMID 34303041)
- Silybin promotes the reaction [Arsenic Trioxide results in increased expression of CASP3 mRNA] (PMID 21969006)
- Sorafenib promotes the reaction [Arsenic Trioxide results in decreased expression of CASP3 protein] (PMID 25416439)
- Sorafenib promotes the reaction [Arsenic Trioxide results in increased activity of CASP3 protein] (PMID 25416439)
- [sulforaphane co-treated with Arsenic Trioxide] results in increased cleavage of CASP3 protein (PMID 22922937)
- sulforaphane promotes the reaction [Arsenic Trioxide results in increased cleavage of CASP3 protein] (PMID 22922937)
- [Sulindac co-treated with Arsenic Trioxide] results in increased activity of CASP3 protein (PMID 18281123)
- tetraarsenic tetrasulfide promotes the reaction [Arsenic Trioxide results in decreased expression of CASP3 mRNA] (PMID 26110921)
- tetraarsenic tetrasulfide promotes the reaction [Arsenic Trioxide results in increased cleavage of CASP3 protein] (PMID 26110921)
- Tetradecanoylphorbol Acetate inhibits the reaction [Arsenic Trioxide results in increased activity of CASP3 protein] (PMID 14610070)
- Tetradecanoylphorbol Acetate promotes the reaction [Arsenic Trioxide results in increased activity of CASP3 protein] (PMID 14610070)
- TNF protein promotes the reaction [Arsenic Trioxide results in increased activity of CASP3 protein] (PMID 17673311)
- TP53 protein inhibits the reaction [Arsenic Trioxide results in increased cleavage of and results in increased activity of CASP3 protein] (PMID 12851490)
- TP73 protein affects the reaction [Arsenic Trioxide results in increased cleavage of CASP3 protein] (PMID 28978663)
- Tretinoin promotes the reaction [Arsenic Trioxide results in increased activity of CASP3 protein] (PMID 25003661)
- venetoclax inhibits the reaction [Arsenic Trioxide results in increased cleavage of CASP3 protein] (PMID 34303041)
- [Vitamin K 2 co-treated with Arsenic Trioxide] results in increased expression of CASP3 (PMID 24273890)
- Wortmannin inhibits the reaction [Hydrogen Peroxide inhibits the reaction [Arsenic Trioxide results in increased activity of CASP3 protein]] (PMID 15142122)
- zinc protoporphyrin promotes the reaction [Arsenic Trioxide results in increased activity of CASP3 protein] (PMID 25003661)
- [Zoledronic Acid co-treated with Arsenic Trioxide] results in increased cleavage of CASP3 protein (PMID 20977926)
- Acetylcysteine inhibits the reaction [[sulforaphane co-treated with Arsenic Trioxide] results in increased cleavage of CASP4 protein] (PMID 22922937)
- Arsenic Trioxide inhibits the reaction [4-aminophenylarsenoxide binds to CASP4 protein] (PMID 26598702)
- isoleucyl-glutamyl-threonyl-aspartic acid fluoromethyl ketone inhibits the reaction [Arsenic Trioxide results in increased activity of CASP4 protein] (PMID 20138156)
- [sanguinarine co-treated with Arsenic Trioxide] results in increased expression of CASP4 mRNA (PMID 24345465)
- [sulforaphane co-treated with Arsenic Trioxide] results in increased cleavage of CASP4 protein (PMID 22922937)
- [sanguinarine co-treated with Arsenic Trioxide] results in increased expression of CASP5 mRNA (PMID 24345465)
- Acetylcysteine inhibits the reaction [Arsenic Trioxide results in increased activity of CASP7 protein] (PMID 19771260)
- [Arsenic Trioxide co-treated with apatinib] results in increased cleavage of CASP7 protein (PMID 39223679)
- Arsenic Trioxide promotes the reaction [2-Methoxyestradiol results in increased expression of CASP7 protein modified form] (PMID 23967052)
- [Arsenic Trioxide co-treated with Bortezomib] results in decreased expression of CASP8 mRNA (PMID 20471514)
- [Arsenic Trioxide co-treated with Curcumin] results in increased expression of CASP8 protein (PMID 27430728)
- [Arsenic Trioxide co-treated with Ethacrynic Acid] results in increased cleavage of CASP8 protein (PMID 23082001)
- [Arsenic Trioxide co-treated with lonidamine] results in increased cleavage of and results in increased activity of CASP8 protein (PMID 21889928)
- [Arsenic Trioxide co-treated with Quercetin] results in increased cleavage of and results in increased activity of CASP8 protein (PMID 18359480)
- [Arsenic Trioxide co-treated with TNF protein] results in increased cleavage of and results in increased activity of CASP8 protein (PMID 17673311)
- [Arsenic Trioxide co-treated with TNFSF10 protein] results in increased activity of CASP8 protein (PMID 24345465)
- Arsenic Trioxide promotes the reaction [Poly I-C results in increased activity of CASP8 protein] (PMID 21418039)
- Arsenic Trioxide promotes the reaction [puerarin results in increased expression of CASP8 protein] (PMID 20416161)
- Arsenic Trioxide promotes the reaction [TNFSF10 protein results in increased cleavage of and results in increased activity of CASP8 protein] (PMID 16434995)
- Arsenic Trioxide results in increased cleavage of and results in increased activity of CASP8 protein (PMID 18546268, 19408305, 24345465)
- benzyloxycarbonyl-isoleucyl-glutamyl-threonyl-aspartic acid fluoromethyl ketone inhibits the reaction [[Arsenic Trioxide co-treated with TNF protein] results in increased cleavage of and results in increased activity of CASP8 protein] (PMID 17673311)
- [Bortezomib co-treated with Arsenic Trioxide] results in increased expression of CASP8 protein (PMID 24377552)
- Bortezomib promotes the reaction [Arsenic Trioxide results in increased activity of CASP8 protein] (PMID 20471514)
- [Buthionine Sulfoximine co-treated with Arsenic Trioxide] results in increased cleavage of CASP8 protein (PMID 17145888)
- [CSF2 protein co-treated with Arsenic Trioxide] results in decreased expression of and affects the activity of CASP8 protein (PMID 16174796)
- FAS protein affects the reaction [Arsenic Trioxide results in increased cleavage of CASP8 protein] (PMID 34953944)
- Genistein promotes the reaction [Arsenic Trioxide results in increased cleavage of and results in increased activity of CASP8 protein] (PMID 18546268)
- isoleucyl-glutamyl-threonyl-aspartic acid fluoromethyl ketone inhibits the reaction [Arsenic Trioxide promotes the reaction [TNFSF10 protein results in increased cleavage of and results in increased activity of CASP8 protein]] (PMID 16434995)
- MAPK8 protein affects the reaction [Arsenic Trioxide results in increased activity of CASP8 protein] (PMID 20534739)
- Poly I-C promotes the reaction [Arsenic Trioxide results in increased activity of CASP8 protein] (PMID 21418039)
- pyrazolanthrone inhibits the reaction [[Buthionine Sulfoximine co-treated with Arsenic Trioxide] results in increased cleavage of CASP8 protein] (PMID 17145888)
- pyrazolanthrone promotes the reaction [Arsenic Trioxide results in increased activity of CASP8 protein] (PMID 16972261)
- [sanguinarine co-treated with Arsenic Trioxide co-treated with TNFSF10 protein] results in increased cleavage of and results in increased activity of CASP8 protein (PMID 24345465)
- [sanguinarine co-treated with Arsenic Trioxide] results in increased activity of CASP8 protein (PMID 24345465)
- U 0126 promotes the reaction [Arsenic Trioxide results in increased activity of CASP8 protein] (PMID 16972261)
- [Valproic Acid co-treated with Arsenic Trioxide] results in increased expression of CASP8 mRNA (PMID 25815518)
- [Valproic Acid co-treated with Arsenic Trioxide] results in increased expression of CASP8 protein (PMID 25815518)
- Arsenic Trioxide results in increased localization of and results in increased degradation of CASP8AP2 protein (PMID 23673342)
- Arsenic Trioxide results in increased localization of [CASP8AP2 protein co-treated with PML protein] (PMID 23673342)
- 17-(dimethylaminoethylamino)-17-demethoxygeldanamycin promotes the reaction [Arsenic Trioxide results in increased cleavage of CASP9 protein] (PMID 19371599)
- 3,4-dihydro-5-(4-(1-piperidinyl)butoxy)-1(2H)-isoquinolinone inhibits the reaction [[Arsenic Trioxide co-treated with phytosphingosine] results in increased activity of CASP9 protein] (PMID 17237268)
- Acetylcysteine inhibits the reaction [Arsenic Trioxide promotes the reaction [Poly I-C results in increased activity of CASP9 protein]] (PMID 21418039)
- Acetylcysteine inhibits the reaction [Arsenic Trioxide results in increased activity of CASP9 protein] (PMID 19771260)
- Acetylcysteine inhibits the reaction [Poly I-C promotes the reaction [Arsenic Trioxide results in increased activity of CASP9 protein]] (PMID 21418039)
- Arsenic Trioxide analog results in increased cleavage of and results in increased activity of CASP9 protein (PMID 22753750)
- [Arsenic Trioxide co-treated with phytosphingosine] results in increased activity of CASP9 protein (PMID 17237268)
- [Arsenic Trioxide co-treated with Plant Extracts] results in increased cleavage of CASP9 protein (PMID 26160715)
- Arsenic Trioxide promotes the reaction [Dasatinib results in increased cleavage of CASP9 protein] (PMID 29266867)
- Arsenic Trioxide promotes the reaction [Ethacrynic Acid results in increased cleavage of CASP9 protein] (PMID 23082001)
- Arsenic Trioxide promotes the reaction [lonidamine results in increased cleavage of and results in increased activity of CASP9 protein] (PMID 21889928)
- Arsenic Trioxide promotes the reaction [Poly I-C results in increased activity of CASP9 protein] (PMID 21418039)
- Arsenic Trioxide promotes the reaction [Sorafenib results in increased activity of CASP9 protein] (PMID 25416439)
- Arsenic Trioxide results in increased cleavage of and results in increased activity of CASP9 protein (PMID 17374990, 19408305, 19695276)
- Arsenic Trioxide results in increased expression of and results in increased cleavage of CASP9 protein (PMID 30472098)
- [Bortezomib co-treated with Arsenic Trioxide] results in increased activity of CASP9 protein (PMID 21518486)
- [Bortezomib co-treated with Arsenic Trioxide] results in increased expression of CASP9 protein (PMID 24377552)
- Bortezomib promotes the reaction [Arsenic Trioxide results in increased activity of CASP9 protein] (PMID 20471514)
- [Curcumin co-treated with Arsenic Trioxide] results in increased cleavage of CASP9 protein (PMID 20605902)
- [Dasatinib co-treated with Arsenic Trioxide] results in increased cleavage of CASP9 protein (PMID 29266867)
- Dasatinib promotes the reaction [Arsenic Trioxide results in increased cleavage of CASP9 protein] (PMID 29266867)
- Deoxyglucose promotes the reaction [Arsenic Trioxide results in increased cleavage of and results in increased activity of CASP9 protein] (PMID 23041229)
- Fluorouracil promotes the reaction [Arsenic Trioxide results in decreased expression of CASP9 protein] (PMID 22963400)
- Genistein promotes the reaction [Arsenic Trioxide results in increased activity of CASP9 protein] (PMID 20219070)
- GRB10 protein promotes the reaction [[Arsenic Trioxide co-treated with apatinib] results in increased cleavage of CASP9 protein] (PMID 39223679)
- GSTP1 mutant form promotes the reaction [[Arsenic Trioxide co-treated with Ethacrynic Acid] results in increased cleavage of CASP9 protein] (PMID 23082001)
- HSF1 protein affects the reaction [Arsenic Trioxide results in increased activity of CASP9 protein] (PMID 22496356)
- KNK 437 promotes the reaction [Arsenic Trioxide results in increased cleavage of CASP9 protein] (PMID 19371599)
- lonidamine promotes the reaction [Arsenic Trioxide results in increased cleavage of and results in increased activity of CASP9 protein] (PMID 21889928)
- MAPK8 protein affects the reaction [Arsenic Trioxide results in increased activity of CASP9 protein] (PMID 20534739)
- MCL1 mutant form promotes the reaction [[Arsenic Trioxide co-treated with Ethacrynic Acid] results in increased cleavage of CASP9 protein] (PMID 23082001)
- MIR203A protein promotes the reaction [Arsenic Trioxide results in increased activity of CASP9 protein] (PMID 23737871)
- Poly I-C promotes the reaction [Arsenic Trioxide results in increased activity of CASP9 protein] (PMID 21418039)
- salvin promotes the reaction [Arsenic Trioxide results in increased activity of CASP9 protein] (PMID 23239002)
- SB 203580 inhibits the reaction [[Arsenic Trioxide co-treated with phytosphingosine] results in increased activity of CASP9 protein] (PMID 17237268)
- Sorafenib promotes the reaction [Arsenic Trioxide results in increased activity of CASP9 protein] (PMID 25416439)
- STMN1 inhibits the reaction [Arsenic Trioxide results in increased cleavage of CASP9 protein] (PMID 20657188)
- [Sulindac co-treated with Arsenic Trioxide] results in increased activity of CASP9 protein (PMID 18281123)
- TNF protein promotes the reaction [Arsenic Trioxide results in increased activity of CASP9 protein] (PMID 17673311)
- [Valproic Acid co-treated with Arsenic Trioxide] results in increased expression of CASP9 mRNA (PMID 25815518)
- [Valproic Acid co-treated with Arsenic Trioxide] results in increased expression of CASP9 protein (PMID 25815518)
- Acetylcysteine inhibits the reaction [Arsenic Trioxide results in decreased expression of CAT protein] (PMID 38781725)
- CAT mutant form promotes the reaction [Arsenic Trioxide promotes the reaction [Ethacrynic Acid results in decreased expression of MCL1 protein]] (PMID 23082001)
- CAT protein inhibits the reaction [Arsenic Trioxide results in increased expression of PTGS2 mRNA] (PMID 18588940)
- CAT protein results in decreased susceptibility to Arsenic Trioxide (PMID 11749846, 17258074)
- CAT protein results in decreased susceptibility to [Arsenic Trioxide co-treated with Ascorbic Acid] (PMID 20171736)
- CAT results in increased susceptibility to Arsenic Trioxide (PMID 21689642)
- [Cisplatin co-treated with Arsenic Trioxide] results in decreased activity of CAT protein (PMID 33634982)
- Docosahexaenoic Acids inhibits the reaction [Arsenic Trioxide results in decreased activity of CAT protein] (PMID 29751151)
- [Fluorouracil co-treated with Arsenic Trioxide] results in decreased activity of CAT protein (PMID 33634982)
- Grape Seed Proanthocyanidins inhibits the reaction [Arsenic Trioxide results in decreased expression of CAT protein] (PMID 28803342)
- Pioglitazone inhibits the reaction [Arsenic Trioxide results in decreased expression of CAT protein] (PMID 38781725)
- [ruxolitinib co-treated with Arsenic Trioxide] results in decreased expression of CAT mRNA (PMID 30012499)
- [Tretinoin co-treated with Arsenic Trioxide] results in increased expression of CAV2 mRNA (PMID 15894607)
- Arsenic Trioxide inhibits the reaction [4-aminophenylarsenoxide binds to CBLN4 protein] (PMID 26598702)
- CBR1 protein results in decreased susceptibility to Arsenic Trioxide (PMID 22719067)
- Arsenic Trioxide inhibits the reaction [4-aminophenylarsenoxide binds to CC2D2B protein] (PMID 26598702)
- CCDC28B protein results in increased susceptibility to Arsenic Trioxide (PMID 20707922)
- Arsenic Trioxide inhibits the reaction [4-aminophenylarsenoxide binds to CCDC6 protein] (PMID 26598702)
- Arsenic Trioxide inhibits the reaction [4-aminophenylarsenoxide binds to CCDC92 protein] (PMID 26598702)
- [Arsenic Trioxide co-treated with Tretinoin] results in increased expression of CCL1 mRNA (PMID 19828696)
- acetovanillone inhibits the reaction [Arsenic Trioxide results in increased secretion of CCL18 protein] (PMID 18424721)
- SB 203580 inhibits the reaction [Arsenic Trioxide results in increased secretion of CCL18 protein] (PMID 18424721)
- [Arsenic Trioxide co-treated with Tretinoin] results in increased expression of CCL2 mRNA (PMID 19828696)
- [Arsenic Trioxide co-treated with Tretinoin] results in increased expression of CCL2 protein (PMID 19828696)
- [Tretinoin co-treated with Arsenic Trioxide] results in increased expression of CCL2 mRNA (PMID 15894607)
- [Arsenic Trioxide co-treated with Tretinoin] results in increased expression of CCL20 mRNA (PMID 19828696)
- Acetylcysteine inhibits the reaction [Arsenic Trioxide results in decreased expression of CCL22 mRNA] (PMID 19350554)
- [Arsenic Trioxide co-treated with Tretinoin] results in increased expression of CCL22 mRNA (PMID 19828696)
- [Arsenic Trioxide co-treated with Tretinoin] results in increased expression of CCL24 mRNA (PMID 19828696)
- [Arsenic Trioxide co-treated with Tretinoin] results in increased expression of CCL4 mRNA (PMID 19828696)
- [Arsenic Trioxide co-treated with Tretinoin] results in increased expression of CCL7 mRNA (PMID 19828696)
- [Arsenic Trioxide co-treated with Tretinoin] results in increased expression of CCL7 protein (PMID 19828696)
- Arsenic Trioxide inhibits the reaction [TGFB1 protein results in increased expression of CCN2 mRNA] (PMID 24762191)
- CCN5 protein results in decreased susceptibility to Arsenic Trioxide (PMID 20707922)
- Arsenic Trioxide inhibits the reaction [PDGFB protein results in increased expression of CCNA1 protein] (PMID 35276128)
- 4-amino-1,8-naphthalimide inhibits the reaction [Arsenic Trioxide results in decreased expression of CCNB1 mRNA] (PMID 25499136)
- 4-amino-1,8-naphthalimide inhibits the reaction [Arsenic Trioxide results in decreased expression of CCNB1 protein] (PMID 25499136)
- [Arsenic Trioxide co-treated with Oxygen deficiency] results in decreased expression of CCNB1 mRNA (PMID 19825857)
- [Arsenic Trioxide co-treated with Oxygen deficiency] results in decreased expression of CCNB1 protein (PMID 19825857)
- [Erlotinib Hydrochloride co-treated with Arsenic Trioxide] results in decreased expression of CCNB1 mRNA (PMID 29274334)
